Reaction: H(+) [side 1] + ADP [side 1] + Dehydro-gliclazide [side 2] + phosphate [side 1] = ATP [side 1] + Dehydro-gliclazide [side 1] + H2O [side 1]
Mass and charge balanced. Transport between compartments.
Compounds:
- H(+) (MNXM1; mnx:PROTON), H, charge 1, SMILES [H+]
- ADP (MNXM40333; chebi:456216), C10H12N5O10P2, charge -3, SMILES NC1=NC=NC2=C1N=CN2[C@@H]1O[C@H](COP(=O)([O-])OP(=O)([O-])[O-])[C@@H](O)[C@H]1O
- Dehydro-gliclazide (MNXM744689; biggM:dhglz), C15H19N3O3S, charge 0, SMILES CC1=CC=C(S(=O)(=O)NC(=O)NN2CC3C=CCC3C2)C=C1
- phosphate (MNXM9; chebi:43474), HO4P, charge -2, SMILES [H]OP(=O)([O-])[O-]
- ATP (MNXM3; chebi:30616), C10H12N5O13P3, charge -4, SMILES NC1=NC=NC2=C1N=CN2[C@@H]1O[C@H](COP(=O)([O-])OP(=O)([O-])OP(=O)([O-])[O-])[C@@H](O)[C@H]1O
- H2O (WATER; mnx:WATER), H2O, charge 0, SMILES [H]O[H]

The same reaction in each source database:
- BiGG: ADP C10H12N5O10P2 [cytosol] + H+ [cytosol] + Phosphate [cytosol] + Dehydro-gliclazide [extracellular] = ATP C10H12N5O13P3 [cytosol] + H2O H2O [cytosol] + Dehydro-gliclazide [cytosol]
- VMH: Water [cytosol] + ATP [cytosol] + dehydro-gliclazide [cytosol] => h [cytosol] + ADP [cytosol] + hydrogenphosphate [cytosol] + dehydro-gliclazide [extracellular]

Names: Excretion of dehydro-gliclazide into bile

Source identifiers: BiGG DHGLZABCt, VMH DHGLZABCt
MetaNetX MNXR155796
